# SPTSSA
Organism: Homo sapiens
Identifier: Q969W0
Protein name: Serine palmitoyltransferase small subunit A

Regulation collected from pathway and interaction resources:
Binding partners, no direction known: TUBB3 [HPRD, SPIKE; PMID 16169070, 17145710]

Intercellular roles and location: intracellular, receptor, transmembrane